Paper: PMC5899223
Pathway figure: Classification of thrombotic microangiopathy (TMA)
